# C1a-C2a:*-*:C2c-C2c; C1b-C2a:O2b-*:C2b-C2b
KEGG reaction class RC00637 (atom-type changes at the reaction centre, the different atoms and the matched atoms)

## Substrate-product pairs
  Dimethylallyl diphosphate / Isoprene
  Geranyl diphosphate / Myrcene
  trans,trans-Farnesyl diphosphate / beta-Farnesene
  all-trans-Hexaprenyl diphosphate / beta-Hexaprene
  all-trans-Heptaprenyl diphosphate / beta-Heptaprene
  all-trans-Pentaprenyl diphosphate / beta-Geranylfarnesene
  Terpentetriene / Terpentedienyl diphosphate
  (13E)-Labda-7,13-dien-15-yl diphosphate / Labda-7,13(16),14-triene

## Reactions
  Geranyl diphosphate <=> Myrcene + Diphosphate (R02009)
  Dimethylallyl diphosphate <=> Isoprene + Diphosphate (R08199)
  trans,trans-Farnesyl diphosphate <=> beta-Farnesene + Diphosphate (R08695)
  Terpentedienyl diphosphate <=> Terpentetriene + Diphosphate (R09684)
  all-trans-Pentaprenyl diphosphate <=> beta-Geranylfarnesene + Diphosphate (R11853)
  all-trans-Hexaprenyl diphosphate <=> beta-Hexaprene + Diphosphate (R11854)
  all-trans-Heptaprenyl diphosphate <=> beta-Heptaprene + Diphosphate (R11855)
  (13E)-Labda-7,13-dien-15-yl diphosphate <=> Labda-7,13(16),14-triene + Diphosphate (R11859)

## Pathways
  Terpenoid backbone biosynthesis (rn00900)
  Monoterpenoid biosynthesis (rn00902)
  Sesquiterpenoid and triterpenoid biosynthesis (rn00909)
  Biosynthesis of various antibiotics (rn00998)
  Metabolic pathways (rn01100)
  Biosynthesis of secondary metabolites (rn01110)

## Orthologs
  myrcene/ocimene synthase [EC:4.2.3.15] (K12467)
  epi-isozizaene 5-monooxygenase / beta-farnesene synthase [EC:1.14.15.39 4.2.3.47] (K12645)
  isoprene synthase [EC:4.2.3.27] (K12742)
  beta-farnesene/exo-alpha-bergamotene synthase [EC:4.2.3.47 4.2.3.81] (K14174)
  acyclic sesquiterpene synthase [EC:4.2.3.49 4.2.3.47 3.1.7.6] (K15793)
  terpentetriene synthase [EC:4.2.3.36] (K19834)
  (-)-camphene/tricyclene/(4S)-limonene/myrcene synthase [EC:4.2.3.117 4.2.3.105 4.2.3.16 4.2.3.15] (K21925)
  beta-farnesene synthase [EC:4.2.3.47] (K22064)
